A KEGG ortholog group

Name of this ortholog: Straboviridae homing endonuclease
KEGG ortholog K27663
